Pathway figure: MTA family of coregulators in nuclear receptor biology and pathology
Paper: MTA family of coregulators in nuclear receptor biology and pathology . Bramanandam Manavathi, et al. Nucl Recept Signal. 2007;5:e010. PMC2121320, F2
Possible Homo sapiens genes, matched automatically to the figure's text: MTA3, MTA1, WNT4, MTA2, HIF1A, BCAS3

Caption: MTA1 and MTA1s are induced by various growth factors, Hypoxia and E2. MTA1 interacts with NuRD, while MTA2 associates with HDACs and represses E2-ERα transactivation at EREs. MTA1 also interacts with p300 and activates BCAS3 transcription. MTA1/2-HDACs complex also plays a role in stabilization of p53 and HIF1-α through acetylation. MTA3 is activated by ERα, associates with NuRD complex and represses Snail, an inhibitor of E-cad, and thereby promotes EMT.
